IV2Fuc-Lc4Cer (cpd21535) in ModelSEED biochemistry

formula C36H60N2O27R2, charge 0; SMILES *C(=O)N[C@@H](CO[C@@H]1O[C@H](CO)[C@@H](O[C@@H]2O[C@H](CO)[C@H](O)[C@H](O[C@@H]3O[C@H](CO)[C@@H](O)[C@H](O[C@@H]4O[C@H](CO)[C@H](O)[C@H](O)[C@H]4O[C@@H]4O[C@@H](C)[C@@H](O)[C@@H](O)[C@@H]4O)[C@H]3NC(C)=O)[C@H]2O)[C@H](O)[C@H]1O)[C@@H](*)O

Synonyms: IV2-a-Fuc-Lc4Cer; Type IH glycolipid; alpha-L-Fuc-(1->2)-beta-D-Gal-(1->3)-beta-D-GlcNAc-(1->3)-beta-D-Gal-(1->4)-beta-D-Glc-(1<->1')-Cer; alpha-L-Fucp-(1->2)-beta-D-Galp-(1->3)-beta-D-GlcpNAc-(1->3)-beta-D-Galp-(1->4)-beta-D-Glcp-(1<->1')-Cer; alpha-L-fucosyl-(1->2)-beta-D-galactosyl-(1->3)-N-acetyl-beta-D-glucosaminyl-(1->3)-beta-D-galactosyl-(1->4)-beta-D-glucosyl-(1<->1')-ceramide

KEGG G00044; ChEBI 90802

Formed in:
- GDP-L-fucose + Lc4Cer <=> GDP + IV2Fuc-Lc4Cer (rxn31301, EC 2.4.1.69)
- GDP-beta-L-fucose + Lc4Cer <=> GDP + H+ + IV2Fuc-Lc4Cer (rxn52689)
Consumed in:
- GDP-L-fucose + IV2Fuc-Lc4Cer <=> GDP + IV2Fuc,III4Fuc-Lc4Cer (rxn39627)
- UDP-N-acetyl-D-galactosamine + IV2Fuc-Lc4Cer <=> UDP + Type IA glycolipid (rxn39630)
- UDP-galactose + IV2Fuc-Lc4Cer <=> UDP + Type IB glycolipid (rxn39631)